A pathway curated in 1 organisms.

Members:
- 27-O-demethylrifamycin SV methyltransferase (EC 2.1.1.315), 1 protein: 27-O-demethylrifamycin SV + S-adenosyl-L-methionine = rifamycin SV + S-adenosyl-L-homocysteine + H(+)
- Proansamycin X synthase (EC 4.4.1.-), 1 protein
- 3-amino-5-hydroxybenzoate synthase (EC 4.2.1.144, 2.6.1.-), 1 protein: 5-deoxy-5-amino-3-dehydroshikimate = 3-amino-5-hydroxybenzoate + H2O + H(+); UDP-3-oxo-alpha-D-glucose + L-glutamine = UDP-alpha-D-kanosamine + 2-oxoglutaramate
- Putative UDP-kanosamine synthase oxidoreductase subunit (EC 1.1.1.-), 1 protein: UDP-alpha-D-glucose + NAD(+) = UDP-3-oxo-alpha-D-glucose + NADH + H(+)
- Kanosamine kinase (EC 2.7.1.179), 1 protein: kanosamine + ATP = D-kanosamine 6-phosphate + ADP + H(+)

Pathway: rifamycin B biosynthesis (antibiotic biosynthesis).
